SLC17A3 (Homo sapiens): relations recorded in Recon X
The pairs below are inferred automatically from reactions and complexes. Any citations are for those, not for the pair itself.

SLC17A3 catalyses a step that follows the step catalysed by ATP1A1 [PMID 8815811, 8833915, 9159180, 10456317, 12750889, 12759754 and 1 more]; ATP1A2 [PMID 8815811, 8833915, 9159180, 10456317, 12750889, 12759754 and 1 more]; ATP1A3 [PMID 8815811, 8833915, 9159180, 10456317, 12750889, 12759754 and 1 more]; ATP1A4 [PMID 8815811, 8833915, 9159180, 10456317, 12750889, 12759754 and 1 more]; ATP1B1 [PMID 8815811, 8833915, 9159180, 10456317, 12750889, 12759754 and 1 more]; ATP1B2 [PMID 8815811, 8833915, 9159180, 10456317, 12750889, 12759754 and 1 more]; ATP1B3 [PMID 8815811, 8833915, 9159180, 10456317, 12750889, 12759754 and 1 more]; ATP1B4 [PMID 8815811, 8833915, 9159180, 10456317, 12750889, 12759754 and 1 more]; CLTRN [PMID 8815811, 12750889, 12759754, 12811560, 15632147, 18195088 and 3 more]; RRM1 [PMID 1324004, 2206910, 8815811, 12719981, 12750889, 12759754 and 6 more]; RRM2 [PMID 1324004, 2206910, 8815811, 12719981, 12750889, 12759754 and 6 more]; RRM2B [PMID 1324004, 2206910, 8815811, 12719981, 12750889, 12759754 and 6 more]; SLC10A2 [PMID 6469982, 7592981, 8132774, 8815811, 9109432, 12486725 and 8 more]; SLC12A1 [PMID 7629105, 8640224, 8815811, 10617769, 12657561, 12739168 and 4 more]; SLC12A3 [PMID 8528245, 8670281, 8812482, 8815811, 12739168, 12750889 and 3 more]; SLC13A1 [PMID 8815811, 10535998, 10811962, 11161786, 12750889, 12759754 and 3 more]; SLC13A2 [PMID 8815811, 8946005, 8967342, 12177002, 12445824, 12750889 and 3 more]; SLC13A3 [PMID 8815811, 10099705, 10794676, 12750889, 12759754, 12811560 and 1 more]; SLC13A4 [PMID 8815811, 10535998, 11161786, 12750889, 12759754, 12811560 and 2 more]; SLC13A5 [PMID 8815811, 8946005, 8967342, 12177002, 12445824, 12750889 and 3 more]; SLC1A1 [PMID 7521911, 7791878, 7859077, 8815811, 9108121, 11242046 and 7 more]; SLC1A2 [PMID 7521911, 7791878, 7859077, 8815811, 9108121, 11242046 and 7 more]; SLC1A4 [PMID 8815811, 11824937, 12750889, 12759754, 12811560, 14502423 and 1 more]; SLC1A5 [PMID 8815811, 12750889, 12759754, 12811560, 14530974]; SLC1A6 [PMID 7521911, 7791878, 7859077, 8815811, 9108121, 11242046 and 7 more].
SLC17A3 catalyses a step that follows the step catalysed by SLC1A7 [PMID 7521911, 7791878, 7859077, 8815811, 9108121, 11242046 and 7 more]; SLC22A5 [PMID 8815811, 9685390, 9706223, 10072434, 10559218, 10747860 and 15 more]; SLC23A1 [PMID 8815811, 10471399, 10556483, 10556521, 10631088, 11396616 and 7 more]; SLC24A2 [PMID 8815811, 9478004, 9856482, 10484410, 10662833, 11294880 and 8 more]; SLC24A3 [PMID 8815811, 9478004, 9856482, 10484410, 10662833, 11294880 and 8 more]; SLC25A20 [PMID 8815811, 10823827, 12750889, 12759754, 12811560]; SLC27A2 [PMID 8815811, 10479480, 12750889, 12759754, 12811560, 12856180 and 1 more]; SLC27A3 [PMID 8815811, 9878842, 12750889, 12759754, 12811560, 12856180 and 1 more]; SLC27A4 [PMID 8815811, 9878842, 12750889, 12759754, 12811560, 12856180 and 1 more]; SLC27A5 [PMID 8815811, 10479480, 12750889, 12759754, 12811560, 12856180 and 1 more]; SLC28A2 [PMID 8815811, 9435697, 9647364, 10455109, 12750889, 12759754 and 10 more]; SLC28A3 [PMID 8815811, 9647364, 11032837, 12750889, 12759754, 12811560 and 9 more]; SLC38A1 [PMID 1348489, 1376926, 7534987, 8815811, 8954799, 10391915 and 14 more]; SLC38A2 [PMID 1348489, 7534987, 8815811, 8954799, 10747860, 10891391 and 14 more]; SLC38A3 [PMID 8815811, 10823827, 11243884, 12750889, 12759754, 12811560 and 3 more]; SLC38A4 [PMID 1348489, 1376926, 7534987, 8815811, 8954799, 10391915 and 13 more]; SLC38A5 [PMID 8815811, 10823827, 11243884, 12750889, 12759754, 12811560 and 3 more]; SLC3A1 [PMID 8815811, 12750889, 12759754, 12811560, 14770310]; SLC3A2 [PMID 1348489, 1376926, 7534987, 8815811, 8954799, 9878049 and 16 more]; SLC4A10 [PMID 8815811, 10362779, 12750889, 12759754, 12811560, 14722772 and 2 more]; SLC4A7 [PMID 8815811, 10993873, 11875267, 12750889, 12759754, 12811560 and 1 more]; SLC4A8 [PMID 8815811, 10362779, 12750889, 12759754, 12811560, 14722772 and 2 more]; SLC5A1 [PMID 1415574, 8563765, 8815811, 11133510, 12590146, 12750889 and 11 more]; SLC5A10 [PMID 1372904, 1415574, 7537337, 7789985, 8282810, 8815811 and 9 more]; SLC5A11 [PMID 1372904, 7537337, 7789985, 8626564, 8815811, 12039040 and 8 more].
SLC17A3 catalyses a step that follows the step catalysed by SLC5A12 [PMID 1372904, 1415574, 7537337, 7789985, 8282810, 8815811 and 9 more]; SLC5A2 [PMID 1372904, 1415574, 7537337, 7789985, 8282810, 8815811 and 13 more]; SLC5A3 [PMID 1372904, 1415574, 7537337, 7789985, 8282810, 8815811 and 10 more]; SLC5A5 [PMID 8559252, 8806637, 8815811, 9171822, 9341168, 10893432 and 8 more]; SLC5A7 [PMID 8815811, 11027560, 11068039, 12675135, 12750889, 12759754 and 2 more]; SLC5A9 [PMID 1372904, 1415574, 7537337, 7789985, 8282810, 8815811 and 13 more]; SLC6A1 [PMID 2387399, 7874447, 8815811, 10973981, 12719981, 12750889 and 4 more]; SLC6A11 [PMID 2387399, 7874447, 7945388, 8815811, 10973981, 12719981 and 6 more]; SLC6A12 [PMID 7589472, 7945388, 8815811, 10358010, 12719981, 12750889 and 4 more]; SLC6A13 [PMID 2387399, 7874447, 8815811, 10973981, 12719981, 12750889 and 4 more]; SLC6A14 [PMID 1348489, 1376926, 7534987, 8815811, 8954799, 10391915 and 19 more]; SLC6A2 [PMID 2008212, 8815811, 10684912, 12719981, 12750889, 12759754 and 2 more]; SLC6A20 [PMID 8815811, 12750889, 12759754, 12811560, 15505377, 15632147 and 4 more]; SLC6A3 [PMID 8815811, 10889531, 12719981, 12750889, 12759754, 12811560 and 1 more]; SLC6A4 [PMID 7681602, 8815811, 12719981, 12750889, 12759754, 12811560 and 3 more]; SLC6A5 [PMID 8183239, 8815811, 9845349, 12719981, 12750889, 12759754 and 3 more]; SLC6A6 [PMID 1324004, 2206910, 8010975, 8815811, 12719981, 12750889 and 7 more]; SLC6A7 [PMID 7651355, 7945388, 8815811, 12719981, 12750889, 12759754 and 3 more]; SLC6A8 [PMID 7945388, 8815811, 12719981, 12750889, 12759754, 12811560 and 2 more]; SLC7A1 [PMID 1348489, 1376926, 7534987, 8815811, 8954799, 10391915 and 13 more]; SLC7A2 [PMID 1348489, 1376926, 7534987, 8815811, 8954799, 10391915 and 13 more]; SLC7A3 [PMID 1348489, 1376926, 7534987, 8815811, 8954799, 10391915 and 13 more]; SLC7A5 [PMID 8815811, 12750889, 12759754, 12811560, 14770309, 14770310]; SLC7A6 [PMID 8815811, 9878049, 10903140, 11546643, 12750889, 12759754 and 5 more]; SLC7A7 [PMID 8815811, 9878049, 10903140, 11546643, 12750889, 12759754 and 4 more].
SLC17A3 catalyses a step that follows the step catalysed by SLC8A2 [PMID 1374913, 2484986, 8021246, 8815811, 12406570, 12750889 and 5 more]; SLC9A1 [PMID 2536298, 2581505, 7631746, 8199403, 8595899, 8815811 and 8 more]; SLC9A2 [PMID 2536298, 2581505, 7631746, 8199403, 8595899, 8815811 and 8 more]; SLC9A3 [PMID 2536298, 2581505, 7631746, 8199403, 8595899, 8815811 and 8 more]; SLC9A7 [PMID 8815811, 11279194, 12750889, 12759754, 12811560, 15522866]; SLC9A8 [PMID 8815811, 11279194, 12750889, 12759754, 12811560, 15522866].
SLC17A3 catalyses a step that precedes the step catalysed by ATP1A1 [PMID 8815811, 8833915, 9159180, 10456317, 12750889, 12759754 and 1 more]; ATP1A2 [PMID 8815811, 8833915, 9159180, 10456317, 12750889, 12759754 and 1 more]; ATP1A3 [PMID 8815811, 8833915, 9159180, 10456317, 12750889, 12759754 and 1 more]; ATP1A4 [PMID 8815811, 8833915, 9159180, 10456317, 12750889, 12759754 and 1 more]; ATP1B1 [PMID 8815811, 8833915, 9159180, 10456317, 12750889, 12759754 and 1 more]; ATP1B2 [PMID 8815811, 8833915, 9159180, 10456317, 12750889, 12759754 and 1 more]; ATP1B3 [PMID 8815811, 8833915, 9159180, 10456317, 12750889, 12759754 and 1 more]; ATP1B4 [PMID 8815811, 8833915, 9159180, 10456317, 12750889, 12759754 and 1 more]; CLTRN [PMID 8815811, 12750889, 12759754, 12811560, 15632147, 18195088 and 3 more]; RRM1 [PMID 1324004, 2206910, 8815811, 12719981, 12750889, 12759754 and 6 more]; RRM2 [PMID 1324004, 2206910, 8815811, 12719981, 12750889, 12759754 and 6 more]; RRM2B [PMID 1324004, 2206910, 8815811, 12719981, 12750889, 12759754 and 6 more]; SLC10A2 [PMID 6469982, 7592981, 8132774, 8815811, 9109432, 12750889 and 4 more]; SLC12A1 [PMID 7629105, 8640224, 8815811, 10617769, 12657561, 12739168 and 3 more]; SLC12A3 [PMID 8528245, 8670281, 8812482, 8815811, 12739168, 12750889 and 2 more]; SLC13A1 [PMID 8815811, 10811962, 11161786, 12750889, 12759754, 12811560]; SLC13A2 [PMID 8815811, 8946005, 8967342, 12177002, 12445824, 12750889 and 2 more]; SLC13A3 [PMID 8815811, 10099705, 10794676, 12750889, 12759754, 12811560]; SLC13A4 [PMID 8815811, 10535998, 12750889, 12759754, 12811560, 15607730]; SLC13A5 [PMID 8815811, 8946005, 8967342, 12177002, 12445824, 12750889 and 2 more]; SLC1A1 [PMID 8815811, 12750889, 12759754, 12811560, 14530974]; SLC1A2 [PMID 8815811, 12750889, 12759754, 12811560, 14530974]; SLC1A4 [PMID 8815811, 11824937, 12750889, 12759754, 12811560, 14502423 and 1 more]; SLC1A5 [PMID 8815811, 12750889, 12759754, 12811560, 14530974]; SLC1A6 [PMID 8815811, 12750889, 12759754, 12811560, 14530974].
SLC17A3 catalyses a step that precedes the step catalysed by SLC1A7 [PMID 8815811, 12750889, 12759754, 12811560, 14530974]; SLC22A5 [PMID 8815811, 10747860, 10891391, 10930503, 11133652, 11325958 and 5 more]; SLC23A1 [PMID 8815811, 10471399, 10556483, 10556521, 10631088, 11396616 and 6 more]; SLC24A2 [PMID 8815811, 9478004, 10484410, 10662833, 11294880, 12379639 and 4 more]; SLC24A3 [PMID 8815811, 9478004, 10484410, 10662833, 11294880, 12379639 and 4 more]; SLC25A20 [PMID 8815811, 10823827, 12750889, 12759754, 12811560]; SLC27A2 [PMID 8815811, 10479480, 12750889, 12759754, 12811560, 12856180 and 1 more]; SLC27A3 [PMID 8815811, 9878842, 12750889, 12759754, 12811560, 12856180 and 1 more]; SLC27A4 [PMID 8815811, 9878842, 12750889, 12759754, 12811560, 12856180 and 1 more]; SLC27A5 [PMID 8815811, 10479480, 12750889, 12759754, 12811560, 12856180 and 1 more]; SLC28A2 [PMID 8815811, 12750889, 12759754, 12811560, 12856181]; SLC28A3 [PMID 8815811, 12750889, 12759754, 12811560, 12856181]; SLC38A1 [PMID 1348489, 1376926, 7534987, 8815811, 8954799, 10391915 and 13 more]; SLC38A2 [PMID 1348489, 7534987, 8815811, 8954799, 10747860, 10891391 and 11 more]; SLC38A3 [PMID 8815811, 10823827, 12750889, 12759754, 12811560, 12845534 and 1 more]; SLC38A4 [PMID 1348489, 1376926, 7534987, 8815811, 8954799, 10391915 and 13 more]; SLC38A5 [PMID 8815811, 10823827, 12750889, 12759754, 12811560, 12845534 and 1 more]; SLC3A1 [PMID 8815811, 12750889, 12759754, 12811560, 14770310]; SLC3A2 [PMID 1348489, 1376926, 7534987, 8815811, 8954799, 10391915 and 13 more]; SLC4A10 [PMID 8815811, 12750889, 12759754, 12811560, 14722772]; SLC4A7 [PMID 8815811, 10993873, 11875267, 12750889, 12759754, 12811560 and 1 more]; SLC4A8 [PMID 8815811, 12750889, 12759754, 12811560, 14722772]; SLC5A1 [PMID 1372904, 2490366, 7537337, 7789985, 8063771, 8559252 and 14 more]; SLC5A10 [PMID 1372904, 1415574, 7537337, 7789985, 8282810, 8815811 and 7 more]; SLC5A11 [PMID 1372904, 7537337, 7789985, 8815811, 12039040, 12133831 and 5 more].
SLC17A3 catalyses a step that precedes the step catalysed by SLC5A12 [PMID 1372904, 1415574, 7537337, 7789985, 8282810, 8815811 and 7 more]; SLC5A2 [PMID 1372904, 1415574, 7537337, 7789985, 8282810, 8815811 and 7 more]; SLC5A3 [PMID 1372904, 1415574, 2490366, 7537337, 7789985, 8063771 and 18 more]; SLC5A5 [PMID 1372904, 2490366, 7537337, 7789985, 8063771, 8559252 and 12 more]; SLC5A7 [PMID 8815811, 11027560, 11068039, 12675135, 12750889, 12759754 and 1 more]; SLC5A9 [PMID 1372904, 1415574, 7537337, 7789985, 8282810, 8815811 and 8 more]; SLC6A1 [PMID 8815811, 12719981, 12750889, 12759754, 12811560]; SLC6A11 [PMID 8815811, 12719981, 12750889, 12759754, 12811560]; SLC6A12 [PMID 8815811, 12719981, 12750889, 12759754, 12811560]; SLC6A13 [PMID 8815811, 12719981, 12750889, 12759754, 12811560]; SLC6A14 [PMID 1348489, 1376926, 7534987, 8815811, 8954799, 10391915 and 16 more]; SLC6A2 [PMID 8815811, 12719981, 12750889, 12759754, 12811560]; SLC6A20 [PMID 8815811, 12750889, 12759754, 12811560, 15632147, 18195088 and 3 more]; SLC6A3 [PMID 8815811, 12719981, 12750889, 12759754, 12811560]; SLC6A4 [PMID 8815811, 12719981, 12750889, 12759754, 12811560]; SLC6A5 [PMID 8815811, 12719981, 12750889, 12759754, 12811560]; SLC6A6 [PMID 1324004, 2206910, 8010975, 8815811, 12719981, 12750889 and 6 more]; SLC6A7 [PMID 8815811, 12719981, 12750889, 12759754, 12811560]; SLC6A8 [PMID 8815811, 12719981, 12750889, 12759754, 12811560]; SLC7A1 [PMID 1348489, 1376926, 7534987, 8815811, 8954799, 10391915 and 13 more]; SLC7A2 [PMID 1348489, 1376926, 7534987, 8815811, 8954799, 10391915 and 13 more]; SLC7A3 [PMID 1348489, 1376926, 7534987, 8815811, 8954799, 10391915 and 13 more]; SLC7A5 [PMID 8815811, 12750889, 12759754, 12811560, 14770309, 14770310]; SLC7A6 [PMID 8815811, 11546643, 12750889, 12759754, 12811560, 14770309 and 2 more]; SLC7A7 [PMID 8815811, 11546643, 12750889, 12759754, 12811560, 14770310 and 1 more].
SLC17A3 catalyses a step that precedes the step catalysed by SLC8A2 [PMID 2484986, 8815811, 12406570, 12750889, 12759754, 12811560]; SLC9A1 [PMID 2536298, 2581505, 7631746, 7759094, 8199403, 8595899 and 7 more]; SLC9A2 [PMID 2536298, 2581505, 7631746, 7759094, 8199403, 8595899 and 7 more]; SLC9A3 [PMID 2536298, 2581505, 7631746, 7759094, 8199403, 8595899 and 7 more]; SLC9A4 [PMID 2536298, 2581505, 7631746, 7759094, 8199403, 8595899 and 7 more]; SLC9A7 [PMID 8815811, 11279194, 12750889, 12759754, 12811560, 15522866]; SLC9A8 [PMID 8815811, 11279194, 12750889, 12759754, 12811560, 15522866].
SLC17A3 controls transport of the chemical Sodium [PMID 8815811, 12750889, 12759754, 12811560].